Pathway figure: Protective effect of the Notch signaling pathway on B cells under irradiation exposure
Paper: Progression of Notch signaling regulation of B cells under radiation exposure. Xin Shu, et al. Front Immunol. 2024;15(NA). PMC10957566, F2
Automatic matches of the figure's words to Homo sapiens gene names (unchecked): SI, FURIN, PAX5, PREB, HEY

Caption: The protective effect of the Notch signaling pathway on B cells under irradiation exposure. After exposure to radiation, DNA damage and other associated harmful effects can lead to B cells exhaustion. Following radiation injury, the activation of Notch and its related signaling pathways facilitates DNA damage repair and promotes B cells survival. Subsequently, the relative enzymes are released and target specific sites (S1, S2, S3) within the Notch signaling pathway for cleavage in order to generate NICD. Once NICD enters the nucleus, it can recruit MAML and RBP-Jκ, releasing corepressors and recruiting coactivators. This process promotes the transcription of Notch target genes, such as Hes, Hey, and Dtx. Through the regulation of Notch signaling, it promotes the recovery of B cells after irradiation. NICD, Notch intracellular domain; RBP-Jκ, Recombination signal-binding protein for immunoglobulin kappa J region; MAMLs, Mastermind-like proteins
